CAD (carbamoyl-phosphate synthetase 2, aspartate transcarbamylase, and dihydroorotase)
Signalling relations curated in SPIKE. Organism: Homo sapiens.

- Upstream: ERK activates (+) CAD by phosphorylation [Chang 2001, PMID 11242034]
- Interacts with: MAP3K1 (Y2H) [PMID 14743216, 17145710]; MAP3K3 (Y2H) [PMID 14743216, 17145710]; RIPK3 (Y2H) [PMID 14743216, 17145710]; NFKB1 (IP) [PMID 14743216]; NFKBIE (Y2H) [PMID 17145710]; NFKB2 (Y2H) [PMID 14743216, 17145710]; TAB2 (Y2H) [PMID 14743216, 17145710]; TRAF2 (Y2H) [PMID 14743216, 17145710]; TNFRSF1B (Y2H) [PMID 14743216, 17145710]; TNFRSF1A (Y2H) [PMID 14743216, 17145710]; MAP3K7 (Y2H) [PMID 14743216, 17145710]; MYO3A [PMID 12927282]; MAP3K14 (Y2H) [PMID 14743216, 17145710]; RELA (Y2H) [PMID 14743216, 17145710]; RELB (Y2H) [PMID 14743216, 17145710]; IKBKG (Y2H) [PMID 14743216, 17145710]; CSNK2B (IP) [PMID 16713569]; RIPK1 (Y2H) [PMID 14743216, 17145710]; TRADD (Y2H) [PMID 14743216, 17145710]; DFFA (IP) [PMID 17353931]; YWHAZ [PMID 15161933]